FER: pathway-derived functional interactions
Reactome functional interaction network. Organism: Homo sapiens.

- FER acts on [activation] CTTN, PTPN1, PTPN11, STAT5A.
- FER is acted on by [activation, same complex, same reaction] CDH2, CTNNA1, CTNNB1, CTNND1.
- FER is acted on by [activation, same complex, shared input] KIT, KITLG.
- FER is acted on by [activation] FCER1A, FCER1G, IGHE, JUP, LYN, MS4A2, SYK.
- FER is functionally linked, without direction, to [same reaction] JAK2.